A glycan

Properties:
  Mass: 673.6 (Ser/Thr)
  Composition: (Gal)1 (GlcNAc)1 (LFuc)1 (Man)1 (Ser/Thr)1

Pathways:
  Mannose type O-glycan biosynthesis (map00515)
  Metabolic pathways (map01100)

This glycan is (Gal)1 (GlcNAc)1 (LFuc)1 (Man)1 (Ser/Thr)1.
KEGG glycan G13100
